Ortholog: sulfate adenylyltransferase (ADP) / ATP adenylyltransferase
KEGG ortholog K00988
Symbol: APA1_2
EC: 2.7.7.5, 2.7.7.53

Reactions catalysed:
  ADP + ATP <=> Orthophosphate + P1,P4-Bis(5'-adenosyl)tetraphosphate (R00126)
  ADP + Sulfate <=> Orthophosphate + Adenylyl sulfate (R00530)
  Adenylyl sulfate + ATP <=> Sulfate + P1,P4-Bis(5'-adenosyl)tetraphosphate (R01618)

Pathways:
  Purine metabolism (map00230)
  Sulfur metabolism (map00920)
  Metabolic pathways (map01100)
  Microbial metabolism in diverse environments (map01120)

Functional classification:
  Enzymes > 2. Transferases > 2.7  Transferring phosphorus-containing groups > 2.7.7  Nucleotidyltransferases > 2.7.7.5  sulfate adenylyltransferase (ADP)
  Enzymes > 2. Transferases > 2.7  Transferring phosphorus-containing groups > 2.7.7  Nucleotidyltransferases > 2.7.7.53  ATP adenylyltransferase

Genes in model organisms:
  Saccharomyces cerevisiae (budding yeast): APA1, APA2
  Synechocystis sp. PCC 6803: sll0509

Cross-references:
  COG: COG4360
  GO: 0004780 0003877

References:
  Plateau P et al. Isolation, characterization, and inactivation of the APA1 gene encoding yeast diadenosine 5',5'''-P1,P4-tetraphosphate phosphorylase. J Bacteriol 171:6437-45 (1989) PMID:2556364
  Plateau P et al. Catabolism of bis(5'-nucleosidyl) tetraphosphates in Saccharomyces cerevisiae. J Bacteriol 172:6892-9 (1990) PMID:2174863
